A KEGG ortholog group

Pathways
- Viral genome structure (map03230)
- Virion - Enterovirus (map03263)

Functional classification
- KEGG Orthology (KO) > Brite Hierarchies > Protein families: metabolism > Peptidases and inhibitors
- KEGG Orthology (KO) > Brite Hierarchies > Viral protein families > Viral proteins
- Peptidases and inhibitors > Asparagine peptide lyases > Family N8
- Viral proteins > +ssRNA viruses > Enterovirus

Name of this ortholog: Enterovirus capsid protein VP0
KEGG ortholog K25928
Symbol: VP0

References
- Kitamura N et al. Primary structure, gene organization and polypeptide expression of poliovirus RNA. Nature 291:547-53 (1981) PMID:6264310
- Basavappa R et al. Role and mechanism of the maturation cleavage of VP0 in poliovirus assembly: structure of the empty capsid assembly intermediate at 2.9 A resolution. Protein Sci 3:1651-69 (1994) PMID:7849583
